Text mining of the figure suggests these Homo sapiens genes: FIS1, OPA1, MFN1, MFN2, SIRT3, BAX
Text mining of the figure suggests these Mus musculus genes: Fis1, Opa1, Mfn1, Mfn2, Sirt3, Bax, Bc1

Caption: Heat stress induces low expression of SIRT3, inhibits AMPK phosphorylation, activates cell oxidative stress and mitochondrial damage, and ultimately leads to cell apoptosis.
Paper: SIRT3 protects bovine mammary epithelial cells from heat stress damage by activating the AMPK signaling pathway. Xiao-Chun Sun, et al. Cell Death Discov. 2021;7:304. PMC8531291, F6
Pathway figure: Potential functional mechanism of SIRT3 in heat stress-induced BMECs
